# PSMB9
Organism: Homo sapiens
Identifier: P28065
Protein name: Proteasome subunit beta type-9

Regulation collected from pathway and interaction resources:
1. IFNG (Interferon gamma) acts on PSMB9 [Macrophage; PMID 8811196]
2. Signalling regulators without a cited paper, each inhibits PSMB9: SNCA [Wang]
3. IRF1 (Interferon regulatory factor 1) induces transcription of PSMB9 [ARACNe-GTEx, ENCODE-proximal, ExTRI, NTNU.Curated, ReMap, TRRUST, DoRothEA confidence A; PMID 10764778, 10921891, 14735146, 16512786, 16703666, 18694960, 8885869, 9632673]
4. STAT1 (Signal transducer and activator of transcription 1-alpha/beta) induces transcription of PSMB9 [ARACNe-GTEx, DoRothEA-A, ENCODE-proximal, ExTRI, NTNU.Curated, PAZAR, RegNetwork, TRED, TRRUST, DoRothEA confidence A; PMID 10764778, 10921891, 14735146, 16512786, 16703666, 19122651, 9632673]
5. CDX1 (Homeobox protein CDX-1) induces transcription of PSMB9 [ExTRI, NTNU.Curated; PMID 10964750]
6. CDX2 (Homeobox protein CDX-2) induces transcription of PSMB9 [ExTRI, NTNU.Curated; PMID 10964750]
7. FOXP3 (Forkhead box protein P3) regulates transcription of PSMB9 [HTRIdb; PMID 20554955]
8. NFKB1 (Nuclear factor NF-kappa-B p105 subunit) induces transcription of PSMB9 [ENCODE-distal, ENCODE-proximal, TRRUST, DoRothEA confidence D; PMID 18694960]
9. RELA (Transcription factor p65) induces transcription of PSMB9 [TRRUST, DoRothEA confidence D; PMID 18694960]
10. SEC14L2 (SEC14-like protein 2) regulates transcription of PSMB9 [TRRUST; PMID 7699330]
11. Small molecules without a cited paper, each acts on PSMB9: 11556711, 25183872, 387447 [CancerDrugsDB]
12. Binding partners, no direction known: GRIP1 [Lit-BM-17, SPIKE; PMID 16957778]; LAGE3 [HuRI, IntAct; PMID 32296183]; NCOA1 [HPRD, Lit-BM-17, SPIKE; PMID 16957778]; NCOA2 [HPRD, Lit-BM-17; PMID 16957778]; NCOA3 [HPRD, Lit-BM-17, SPIKE; PMID 16957778]; POMP [HINT, IntAct, Lit-BM-17, SPIKE, Wang; PMID 14733938, 17506986, 17948026, 30833792, 33961781, 26186194]; PSMA1 [HINT, Lit-BM-17, Macrophage, Wang; PMID 17948026, 30833792, 33961781, 26186194, 9419215]; PSMA2 [HINT, Macrophage, SPIKE, Wang; PMID 30833792, 33961781, 9419215, 17145710]; PSMA3 [HINT, Macrophage, Wang; PMID 29167449, 30833792, 31283222, 33961781, 34045234, 34228444, 9419215]; PSMA4 [HINT, Macrophage, Wang; PMID 30833792, 33961781, 9419215]; PSMA5 [HINT, Macrophage, Wang; PMID 30833792, 33961781, 9419215]; PSMA6 [HINT, Macrophage, Wang; PMID 29167449, 30833792, 31283222, 33961781, 34045234, 34228444, 9419215]; PSMA7 [HINT, Lit-BM-17, Macrophage, Wang; PMID 17506986, 17948026, 30833792, 33961781, 26186194, 9419215]; PSMB1 [HINT, Wang; PMID 30833792, 33961781]; PSMB10 [HINT, HPRD, Macrophage, Wang; PMID 29167449, 31283222, 33961781, 34045234, 34228444, 10329130, 9419215]; PSMB2 [HINT, Wang; PMID 30833792, 33961781]; PSMB3 [HINT, Macrophage, Wang; PMID 30833792, 33961781, 9419215]; PSMB4 [HINT, Macrophage, Wang; PMID 29167449, 31283222, 33961781, 34045234, 34228444, 9419215]; PSMB5 [BioGRID, HINT, Wang; PMID 10816564, 30833792, 33961781]; PSMB6 [Macrophage, Wang; PMID 9419215]; PSMB7 [HINT, IntAct, Lit-BM-17, Macrophage, SPIKE, Wang; PMID 14733938, 17948026, 20723761, 30833792, 33961781, 16423992, 26186194, 9419215, 17145710]; PSMB8 [HINT, Lit-BM-17, Macrophage, SPIKE, Wang; PMID 14733938, 17506986, 17948026, 33961781, 9419215, 17145710]; PSMC1 [Macrophage, Wang; PMID 15653075]; PSMC2 [Macrophage, Wang; PMID 15653075]; PSMC3 [Macrophage, Wang; PMID 15653075]; PSMC4 [Macrophage, Wang; PMID 15653075]; PSMC5 [HINT, Macrophage, Wang; PMID 30833792, 33961781, 15653075]; PSMC6 [Macrophage, Wang; PMID 15653075]; PSMD1 [Macrophage, Wang; PMID 15653075]; PSMD11 [Macrophage, Wang; PMID 15653075]
13. Binding partners, no direction known: PSMD13 [Macrophage, Wang; PMID 15653075]; PSMD2 [Macrophage, Wang; PMID 15653075]; PSMD3 [Macrophage, Wang; PMID 15653075]; PSMD4 [Macrophage, Wang; PMID 15653075]; PSMD5 [Macrophage, Wang; PMID 15653075]; PSMD6 [Macrophage, Wang; PMID 15653075]; PSMD7 [HINT, Macrophage, Wang; PMID 30833792, 33961781, 15653075]; PSMD8 [Macrophage, Wang; PMID 15653075]; PSME1 [HINT, Macrophage, Wang; PMID 30833792, 33961781, 15653075]; PSME2 [HINT, Macrophage, Wang; PMID 30833792, 33961781, 15653075]; PSME3 [HINT, Wang; PMID 30833792, 33961781]

Intercellular roles and location: intracellular, receptor